TLR Mediated Immune Responses in the Urinary Tract
TLR Mediated Immune Responses in the Urinary Tract. Jeongmin Song, et al. Curr Opin Microbiol. ;11(1):66-73. PMC2775047, F1

Upon ligation by LPS, TLR4 initiates the classical signaling pathway involving NF-kB as well as a second chain of reactions where cAMP is a major substrate. The latter pathway results in a markedly faster cytokine response than the former pathway.

Possible Homo sapiens genes, matched automatically to the figure's text: CD14, TIRAP, MAL, MYD88, TRAF6
